A KEGG ortholog group

## Functional classification
- KEGG Orthology (KO) > Brite Hierarchies > Protein families: genetic information processing > Transcription factors
- Transcription factors > Prokaryotic type > Helix-turn-helix > ArsR family

This ortholog is ArsR family transcriptional regulator, arsenate/arsenite/antimonite-responsive transcriptional repressor.
KEGG ortholog K03892
Symbol: arsR

## Genes in model organisms
- Escherichia coli K-12 MG1655: arsR
- Bacillus subtilis subsp. subtilis 168: aseR, arsR
- Mycobacterium tuberculosis H37Rv: Rv2642
- Pseudomonas aeruginosa PAO1: arsR
- Synechocystis sp. PCC 6803: arsA

## Cross-references
- COG: COG0640

## References
- Xu C et al. The chromosomal arsR gene of Escherichia coli encodes a trans-acting metalloregulatory protein. J Biol Chem 271:2427-32 (1996) PMID:8576202
- Sato T and Kobayashi Y. The ars operon in the skin element of Bacillus subtilis confers resistance to arsenate and arsenite. J Bacteriol 180:1655-61 (1998) PMID:9537360
- Harvie DR et al. Predicting metals sensed by ArsR-SmtB repressors: allosteric interference by a non-effector metal. Mol Microbiol 59:1341-56 (2006) doi:10.1111/j.1365-2958.2006.05029.x
